MNXR151928: homomethionine,NADPH:oxygen oxidoreductase (N-hydroxylating, decarboxylating)

Reaction: L-homomethionine + 2 H(+) + 2 O2 + 2 NADPH = CO2 + 2 NADP(+) + 4-Methylthiobutanaldoxime + 3 H2O
Mass and charge balanced.
EC numbers: 1.14.13.-

The same reaction in each source database:
- ModelSEED rxn13984 (homomethionine,NADPH:oxygen oxidoreductase (N-hydroxylating, decarboxylating); R08665; homomethionine,NADPH:oxygen oxidoreductase (N-hydroxylating,decarboxylating)): 2 NADPH + 2 O2 + 2 H+ + Homomethionine = 3 H2O + 2 NADP + CO2 + 4-Methylthiobutanaldoxime
- ModelSEED rxn23781 (RXN-2206.r; homomethionine,NADPH:oxygen oxidoreductase (N-hydroxylating, decarboxylating); homomethionine,NADPH:oxygen oxidoreductase (N-hydroxylating,decarboxylating)): 2 NADPH + 2 O2 + 2 H+ + Homomethionine = 3 H2O + 2 NADP + CO2 + 4-Methylthiobutanaldoxime
